GMFG (Homo sapiens): relations recorded in Comparative Toxicogenomics Database
Gene-to-gene relations here were derived automatically, often by joining two papers through a shared chemical. They need not mean that one gene acts on the other.

GMFG has its expression controlled by NOG [PMID 27188386].
GMFG is affected by N(alpha)-methyl-L-tryptophan [PMID 31054353]; benzo[a]pyrene [PMID 27901495]; butanal [PMID 26079696]; cisplatin [PMID 27392435]; copper(II) sulfate [PMID 19549813]; disodium selenite [PMID 18175754]; diuron [PMID 35967413]; dorsomorphin [PMID 27188386]; fonofos [PMID 22847954]; ivermectin [PMID 32959892]; nickel atom [PMID 25583101]; ozone [PMID 35430440]; paracetamol [PMID 22230336]; parathion [PMID 22847954]; quercetin [PMID 21632981]; silicon dioxide [PMID 25895662]; terbufos [PMID 22847954]; valproic acid [PMID 24383497, 27188386, 28001369].